Matrix metalloproteinases in rheumatoid arthritis and osteoarthritis: a state of the art review
Matrix metalloproteinases in rheumatoid arthritis and osteoarthritis: a state of the art review. Łukasz Pulik, et al. Reumatologia. 2023;61(3):191-201. PMC10373173, F2

Potential pathway of naringin effect on the expression of matrix metalloproteinases and proinflammatory cytokines in TNF-α induced RA-FLS. Naringin inhibits both the PI3K/Akt and MAPK/ERK signaling pathways.AKT – protein kinase B, NF-κB – nuclear factor kappa-light-chain-enhancer of activated B cells, P – phosphate, PI3K – phosphatidylinositol 3-kinase, p38 MAPK – p38 mitogen-activated protein kinase.

Candidate Homo sapiens genes, from OCR of the figure and alias matching: MYC, TNF, MMP1
